Performance of Wisconsin Card Sorting Test in five-year-old children in Taiwan: Relationship to intelligence and cognitive development
Performance of Wisconsin Card Sorting Test in five-year-old children in Taiwan: Relationship to intelligence and cognitive development. For-Wey Lung, et al. PLoS One. 2018;13(8):e0202099. PMC6116933, F2

AGFI: adjusted goodness-of-fit index; RMSEA: root mean square error of approximation; CA: Categories achieved; NPE: Non-perseverative errors; PE: Perseverative errors; PCLR: Percent conceptual level response; PIQ: Performance IQ; VIQ: Verbal IQ.
